Relations of Homo sapiens H3C10 in Comparative Toxicogenomics Database, through Pathway Commons
This database curates links between chemicals and genes. Its gene-to-gene pairs are inferred by rule, often only because both genes are linked to the same chemical, so the cited papers may not show a direct effect.

H3C10 has its expression controlled by NOG [PMID 27188386]; PIK3CA [PMID 20453058].
H3C10 is affected by 14-Deoxy-11,12-didehydroandrographolide [PMID 22101062]; 17beta-estradiol [PMID 31614463]; 2,3,7,8-tetrachlorodibenzodioxine [PMID 17101203, 21570461, 22574217]; Arsenic Trioxide [PMID 26705709]; BKM120 [PMID 36139627]; Enterolactone [PMID 19167446]; Lactic Acid [PMID 30851411]; Licochalcone B [PMID 33647349]; N(alpha)-methyl-L-tryptophan [PMID 31054353]; Resveratrol [PMID 19167446]; aflatoxin B1 [PMID 27153756]; all-trans-retinoic acid [PMID 7501971, 17185360, 17428788, 17761849, 17851529, 22879880 and 4 more]; antimycin A [PMID 33512557]; aristolochic acid A [PMID 33212167]; benzo[a]pyrene diol epoxide I [PMID 20382639]; berberine [PMID 27311644]; bisphenol A [PMID 29275510, 31715268, 33670352]; cisplatin [PMID 27392435, 27594783]; coumestrol [PMID 19167446]; crocidolite asbestos [PMID 25351596]; deguelin [PMID 33512557]; dorsomorphin [PMID 27188386]; doxorubicin [PMID 29803840]; ethanol [PMID 23378141]; fenpyroximate [PMID 33512557].
H3C10 is affected by folic acid [PMID 23378141]; formaldehyde [PMID 20655997]; iron dichloride [PMID 35984750]; isoflavones [PMID 16365062]; methylmercury chloride [PMID 28001369]; p-chloromercuribenzoic acid [PMID 26272509, 27188386]; paraquat [PMID 35182771]; perfluorononanoic acid [PMID 32588087]; propanal [PMID 26079696]; pyrimidifen [PMID 33512557]; rotenone [PMID 33512557]; silicon dioxide [PMID 23806026, 25351596]; sodium arsenite [PMID 22714537, 28589171]; sotorasib [PMID 36139627]; tebufenpyrad [PMID 33512557]; thifluzamide [PMID 33512557]; trametinib [PMID 36139627]; valproic acid [PMID 23179753, 26272509, 27188386, 28001369].